Candidate Homo sapiens genes, from OCR of the figure and alias matching: ACLY, CD34, DEK, GSK3B, CTNNB1, FASN, GLI1, MTOR, FAS, CEBPB, HCP5, BOLL

Caption: Fatty acid metabolism in GC. Citrate by TCA enters the cytoplasm and is converted to acetyl-CoA by ACLY, then ACC converts acetyl-CoA to malonyl-CoA. Malonyl-CoA is used by FASN as a direct substrate for the DNL to synthesize saturated fatty acids (usually PA). SCD1 is capable of converting saturated fatty acids to MUFAs. ACSs play two main roles in fatty acid metabolism: one is to convert free fatty acids to acetyl-CoA, thus participating in fatty acid synthesis; the other is to convert fatty acids to FA-CoA to be transferred to mitochondria by CPT1 for further oxidative catabolism. SREBP1 regulates the expression of ACLY, ACC, FASN, SCD1, and ACSs at the transcriptional level. CD36 and FABPs are responsible for the uptake of exogenous PA, involved in fatty acid metabolic processes in the cytoplasm. In gastric cancer, FASN promotes the mTOR/Gli1 pathway, SCD1 promotes the Hippo/YAP pathway, CD36 promotes the DEK/AKT/GSK-3β/β-catenin pathway, FABPs promote the SP1/UCA1 pathway, and HCP5 targets miR-3619-5p to upregulate PPARGC1A, leading to the transactivation of CPT1 by the PGC1α/CEBPB complex. SREBP1: sterol regulatory element-binding protein 1; ACLY: ATP citrate lyase; ACC: acetyl-CoA carboxylase; FASN: fatty acid synthase; SCD1: stearoyl-CoA desaturase 1; MUFAs: monounsaturated FAs; ACSs: acetyl-CoA synthases; H2S: hydrogen sulfide; C75: an inhibitor of FASN; A939572: an inhibitor of SCD1; CoA: coenzyme A; Fas: fatty acids; PA: palmitic acid; FAO: fatty acid oxidation; TAC: tricarboxylic acid cycle.
Paper: Key Molecules of Fatty Acid Metabolism in Gastric Cancer. Chunlei Li, et al. Biomolecules. 2022 May;12(5):706. PMC9138239, F1
Pathway figure: Key Molecules of Fatty Acid Metabolism in Gastric Cancer
